Equation: L-glutamyl-tRNA(Gln) + L-glutamine + ATP + H2O = L-glutaminyl-tRNA(Gln) + L-glutamate + ADP + phosphate + H(+)
Participants:
- L-glutamyl-tRNA(Gln): GENERIC:9684; reactive part 3'-(L-glutamate)adenylyl group (CHEBI:78520)
- L-glutamine [L-glutamine zwitterion]: CHEBI:58359; formula C5H10N2O3, charge 0; SMILES NC(=O)CC[C@H]([NH3+])C(=O)[O-]
- ATP [ATP(4−)]: CHEBI:30616; formula C10H12N5O13P3, charge -4; SMILES Nc1ncnc2c1ncn2[C@@H]1O[C@H](COP(=O)([O-])OP(=O)([O-])OP(=O)([O-])[O-])[C@@H](O)[C@H]1O
- H2O [water]: CHEBI:15377; formula H2O, charge 0; SMILES O
- L-glutaminyl-tRNA(Gln): GENERIC:9681; reactive part 3'-(L-glutaminyl)adenylyl group (CHEBI:78521)
- L-glutamate [L-glutamate(1−)]: CHEBI:29985; formula C5H8NO4, charge -1; SMILES [NH3+][C@@H](CCC(=O)[O-])C(=O)[O-]
- ADP [ADP(3−)]: CHEBI:456216; formula C10H12N5O10P2, charge -3; SMILES Nc1ncnc2c1ncn2[C@@H]1O[C@H](COP(=O)([O-])OP(=O)([O-])[O-])[C@@H](O)[C@H]1O
- phosphate [hydrogenphosphate]: CHEBI:43474; formula HO4P, charge -2; SMILES O=P([O-])([O-])O
- H(+) [hydron]: CHEBI:15378; formula H, charge 1; SMILES [H+]
Reaction SMILES (left to right): *P(=O)([O-])OC[C@H]1O[C@@H](N2C=NC3=C2N=CN=C3N)[C@H](O)[C@@H]1OC(=O)[C@@H]([NH3+])CCC(=O)[O-].NC(=O)CC[C@H]([NH3+])C(=O)[O-].NC1=NC=NC2=C1N=CN2[C@@H]1O[C@H](COP(=O)([O-])OP(=O)([O-])OP(=O)([O-])[O-])[C@@H](O)[C@H]1O.[H]O[H]>>*P(=O)([O-])OC[C@H]1O[C@@H](N2C=NC3=C2N=CN=C3N)[C@H](O)[C@@H]1OC(=O)[C@@H]([NH3+])CCC(N)=O.[NH3+][C@@H](CCC(=O)[O-])C(=O)[O-].NC1=NC=NC2=C1N=CN2[C@@H]1O[C@H](COP(=O)([O-])OP(=O)([O-])[O-])[C@@H](O)[C@H]1O.O=P([O-])([O-])O.[H+]
Status: approved, chemically balanced.

Enzymes curated in Swiss-Prot (722 proteins, 659 organisms):
- Bacillus subtilis (strain 168): gatB (O30509; experimental; PMID:9789001)
- Deinococcus radiodurans (strain ATCC 13939 / DSM 20539 / JCM 16871 / CCUG 27074 / LMG 4051 / NBRC 15346 / NCIMB 9279 / VKM B-1422 / R1): gatB (Q9RRD7; experimental; PMID:9789001)
- Homo sapiens (Human): GATB (O75879; experimental; PMID:19805282)
- Acaryochloris marina (strain MBIC 11017): gatB (B0BZQ6; by sequence model)
- Acidiphilium cryptum (strain JF-5): gatB (A5FWV7; by sequence model)
- Acinetobacter baylyi (strain ATCC 33305 / BD413 / ADP1): gatB (Q6FDY4; by sequence model)
- Aedes aegypti (Yellowfever mosquito) (Culex aegypti): AAEL009908 (Q16UG2; by sequence model)
- Aeropyrum pernix (strain ATCC 700893 / DSM 11879 / JCM 9820 / NBRC 100138 / K1): gatE (Q9Y9T6; by sequence model); gatD (Q9Y9T8; by sequence model); gatB (Q9YB79; by sequence model)
- Afipia carboxidovorans (strain ATCC 49405 / DSM 1227 / KCTC 32145 / OM5) (Oligotropha carboxidovorans): gatB (B6JFW6; by sequence model)
- Agathobacter rectalis (strain ATCC 33656 / DSM 3377 / JCM 17463 / KCTC 5835 / VPI 0990) (Eubacterium rectale): gatB (C4ZHC0; by sequence model)
- Agrobacterium fabrum (strain C58 / ATCC 33970) (Agrobacterium tumefaciens (strain C58)): gatB (Q8UFS3; by sequence model)
- Ajellomyces capsulatus (strain G186AR / H82 / ATCC MYA-2454 / RMSCC 2432) (Darling's disease fungus) (Histoplasma capsulatum): HCBG_06773 (C0NV09)
- Ajellomyces capsulatus (strain H143) (Darling's disease fungus) (Histoplasma capsulatum): HCDG_08617 (C6HRN2; by sequence model)
- Ajellomyces dermatitidis (strain ER-3 / ATCC MYA-2586) (Blastomyces dermatitidis): BDCG_00769 (C5G7E1; by sequence model)
- Albidiferax ferrireducens (strain ATCC BAA-621 / DSM 15236 / T118) (Rhodoferax ferrireducens): gatB (Q21RH8; by sequence model)
- Alcanivorax borkumensis (strain ATCC 700651 / DSM 11573 / NCIMB 13689 / SK2): gatB (Q0VS73; by sequence model)
- Alkalilimnicola ehrlichii (strain ATCC BAA-1101 / DSM 17681 / MLHE-1): gatB (Q0ACB6; by sequence model)
- Anaeromyxobacter dehalogenans (strain 2CP-C): gatB (Q2IH95; by sequence model)
- Anaeromyxobacter dehalogenans (strain ATCC BAA-258 / DSM 21875 / 2CP-1): gatB (B8JBQ0; by sequence model)
- Anaeromyxobacter sp. (strain Fw109-5): gatB (A7HIG8; by sequence model)
- Anaeromyxobacter sp. (strain K): gatB (B4UIV0; by sequence model)
- Anaplasma marginale (strain Florida): gatB (B9KI71; by sequence model)
- Anaplasma marginale (strain St. Maries): gatB (Q5PB50; by sequence model)
- Anaplasma phagocytophilum (strain HZ): gatB (Q2GKN0; by sequence model)
- Aquifex aeolicus (strain VF5): gatB (O66766; by sequence model)
- Arabidopsis thaliana (Mouse-ear cress): GATB (Q9FV81; by sequence model)
- Archaeoglobus fulgidus (strain ATCC 49558 / DSM 4304 / JCM 9628 / NBRC 100126 / VC-16): gatB (O28164; by sequence model); gatE (O28832; by sequence model); gatD (O29380; by sequence model)
- Aromatoleum aromaticum (strain DSM 19018 / LMG 30748 / EbN1) (Azoarcus sp. (strain EbN1)): gatB (Q5P4D1; by sequence model)
- Arthrobacter sp. (strain FB24): gatB (A0JUI2; by sequence model)
- Arthroderma otae (strain ATCC MYA-4605 / CBS 113480) (Microsporum canis): MCYG_05531 (C5FS59; by sequence model)
- Aspergillus clavatus (strain ATCC 1007 / CBS 513.65 / DSM 816 / NCTC 3887 / NRRL 1 / QM 1276 / 107): ACLA_039340 (A1CKP5; by sequence model)
- Aspergillus fischeri (strain ATCC 1020 / DSM 3700 / CBS 544.65 / FGSC A1164 / JCM 1740 / NRRL 181 / WB 181) (Neosartorya fischeri): NFIA_065860 (A1D6S8; by sequence model)
- Aspergillus flavus (strain ATCC 200026 / FGSC A1120 / IAM 13836 / NRRL 3357 / JCM 12722 / SRRC 167): AFLA_031190 (B8N3N5; by sequence model)
- Aspergillus fumigatus (strain ATCC MYA-4609 / CBS 101355 / FGSC A1100 / Af293) (Neosartorya fumigata): AFUA_3G11440 (Q4WY16; by sequence model)
- Aspergillus fumigatus (strain CBS 144.89 / FGSC A1163 / CEA10) (Neosartorya fumigata): AFUB_037730 (B0XXK5; by sequence model)
- Aspergillus nidulans (strain FGSC A4 / ATCC 38163 / CBS 112.46 / NRRL 194 / M139) (Emericella nidulans): nempA (Q33446; by sequence model)
- Aspergillus niger (strain ATCC MYA-4892 / CBS 513.88 / FGSC A1513): An02g07260 (A2QDI9; by sequence model)
- Aspergillus oryzae (strain ATCC 42149 / RIB 40) (Yellow koji mold): AO090003000698 (Q2UKS0; by sequence model)
- Azoarcus olearius: gatB (A1K1T3; by sequence model)
- Azorhizobium caulinodans (strain ATCC 43989 / DSM 5975 / JCM 20966 / LMG 6465 / NBRC 14845 / NCIMB 13405 / ORS 571): gatB (A8ICV0; by sequence model)
- Azotobacter vinelandii (strain DJ / ATCC BAA-1303): gatB (C1DQ36; by sequence model)
- Bacillus anthracis: gatB (Q81ZE7; by sequence model)
- Bacillus anthracis (strain A0248): gatB (C3PBQ5; by sequence model)
- Bacillus anthracis (strain CDC 684 / NRRL 3495): gatB (C3L560; by sequence model)
- Bacillus cereus (strain 03BB102): gatB (C1EV89; by sequence model)
- Bacillus cereus (strain AH187): gatB (B7HSY1; by sequence model)
- Bacillus cereus (strain AH820): gatB (B7JMB3; by sequence model)
- Bacillus cereus (strain ATCC 10987 / NRS 248): gatB (Q73EK7; by sequence model)
- Bacillus cereus (strain ATCC 14579 / DSM 31 / CCUG 7414 / JCM 2152 / NBRC 15305 / NCIMB 9373 / NCTC 2599 / NRRL B-3711): gatB (Q81IN2; by sequence model)
- Bacillus cereus (strain B4264): gatB (B7H4W3; by sequence model)
- Bacillus cereus (strain G9842): gatB (B7IUY0; by sequence model)
- Bacillus cereus (strain Q1): gatB (B9J1N1; by sequence model)
- Bacillus cereus (strain ZK / E33L): gatB (Q63GQ9; by sequence model)
- Bacillus cytotoxicus (strain DSM 22905 / CIP 110041 / 391-98 / NVH 391-98): gatB (A7GKK4; by sequence model)
- Bacillus licheniformis (strain ATCC 14580 / DSM 13 / JCM 2505 / CCUG 7422 / NBRC 12200 / NCIMB 9375 / NCTC 10341 / NRRL NRS-1264 / Gibson 46): gatB (Q65MP7; by sequence model)
- Bacillus mycoides (strain KBAB4) (Bacillus weihenstephanensis): gatB (A9VRH8; by sequence model)
- Bacillus pumilus (strain SAFR-032): gatB (A8FAS1; by sequence model)
- Bacillus thuringiensis (strain Al Hakam): gatB (A0R922; by sequence model)
- Bacillus thuringiensis subsp. konkukian (strain 97-27): gatB (Q6HP80; by sequence model)
- Bacillus velezensis (strain DSM 23117 / BGSC 10A6 / LMG 26770 / FZB42) (Bacillus amyloliquefaciens subsp. plantarum): gatB (A7Z268; by sequence model)
- Bartonella bacilliformis (strain ATCC 35685 / KC583 / Herrer 020/F12,63): gatB (A1USB4; by sequence model)
- Bartonella henselae (strain ATCC 49882 / DSM 28221 / CCUG 30454 / Houston 1) (Rochalimaea henselae): gatB (Q6G3Y7; by sequence model)
- Bartonella quintana (strain Toulouse) (Rochalimaea quintana): gatB (Q6FZK7; by sequence model)
- Bartonella tribocorum (strain DSM 28219 / CCUG 45778 / CIP 105476 / IBS 506): gatB (A9ISC3; by sequence model)
- Bdellovibrio bacteriovorus (strain ATCC 15356 / DSM 50701 / NCIMB 9529 / HD100): gatB (P61341; by sequence model)
- Beijerinckia indica subsp. indica (strain ATCC 9039 / DSM 1715 / NCIMB 8712): gatB (B2IEA3; by sequence model)
- Bifidobacterium animalis subsp. lactis (strain AD011): gatB (B8DSI2; by sequence model)
- Bifidobacterium longum (strain DJO10A): gatB (B3DU31; by sequence model)
- Bifidobacterium longum (strain NCC 2705): gatB (Q8G769; by sequence model)
- Bifidobacterium longum subsp. infantis (strain ATCC 15697 / DSM 20088 / JCM 1222 / NCTC 11817 / S12): gatB (B7GTU7; by sequence model)
- Blastomyces gilchristii (strain SLH14081) (Blastomyces dermatitidis): BDBG_06294 (C5JUE6; by sequence model)
- Bordetella avium (strain 197N): gatB (Q2KU71; by sequence model)
- Bordetella bronchiseptica (strain ATCC BAA-588 / NCTC 13252 / RB50) (Alcaligenes bronchisepticus): gatB (Q7WEV0; by sequence model)
- Bordetella parapertussis (strain 12822 / ATCC BAA-587 / NCTC 13253): gatB (Q7W3H6; by sequence model)
- Bordetella pertussis (strain Tohama I / ATCC BAA-589 / NCTC 13251): gatB (Q7VSN3; by sequence model)
- Bordetella petrii (strain ATCC BAA-461 / DSM 12804 / CCUG 43448 / CIP 107267 / Se-1111R): gatB (A9I0H0; by sequence model)
- Borrelia duttonii (strain Ly): gatB (B5RLS6; by sequence model)
- Borrelia garinii subsp. bavariensis (strain ATCC BAA-2496 / DSM 23469 / PBi) (Borreliella bavariensis): gatB (Q661S6; by sequence model)
- Borrelia hermsii (strain HS1 / DAH): gatB (B2S048; by sequence model)
- Borrelia recurrentis (strain A1): gatB (B5RRF5; by sequence model)
- Borrelia turicatae (strain 91E135): gatB (A1QZD3; by sequence model)
- Borreliella afzelii (strain PKo) (Borrelia afzelii): gatB (Q0SNH1; by sequence model)
- Borreliella burgdorferi (strain ATCC 35210 / DSM 4680 / CIP 102532 / B31) (Borrelia burgdorferi): gatB (O51316; by sequence model); gatC (O51318)
- Borreliella burgdorferi (strain ZS7) (Borrelia burgdorferi): gatB (B7J1R6; by sequence model)
- Brachyspira hyodysenteriae (strain ATCC 49526 / WA1): gatB (C0R214; by sequence model)
- Bradyrhizobium diazoefficiens (strain JCM 10833 / BCRC 13528 / IAM 13628 / NBRC 14792 / USDA 110): gatB (Q89K31; by sequence model)
- Bradyrhizobium sp. (strain BTAi1 / ATCC BAA-1182): gatB (A5EKP2; by sequence model)
- Brevibacillus brevis (strain 47 / JCM 6285 / NBRC 100599): gatB (C0Z4E5; by sequence model)
- Brucella abortus (strain 2308): gatB (Q2YNL2; by sequence model)
- Brucella abortus (strain S19): gatB (B2S5D2; by sequence model)
- Brucella abortus biovar 1 (strain 9-941): gatB (Q57DK8; by sequence model)
- Brucella anthropi (strain ATCC 49188 / DSM 6882 / CCUG 24695 / JCM 21032 / LMG 3331 / NBRC 15819 / NCTC 12168 / Alc 37) (Ochrobactrum anthropi): gatB (A6X191; by sequence model)
- Brucella canis (strain ATCC 23365 / NCTC 10854 / RM-666): gatB (A9MAS2; by sequence model)
- Brucella melitensis biotype 1 (strain ATCC 23456 / CCUG 17765 / NCTC 10094 / 16M): gatB (P64197; by sequence model)
- Brucella melitensis biotype 2 (strain ATCC 23457): gatB (C0RIN3; by sequence model)
- Brucella ovis (strain ATCC 25840 / 63/290 / NCTC 10512): gatB (A5VQ81; by sequence model)
- Brucella suis (strain ATCC 23445 / NCTC 10510): gatB (B0CLM5; by sequence model)
- Brucella suis biovar 1 (strain 1330): gatB (P64198; by sequence model)
- Burkholderia ambifaria (strain ATCC BAA-244 / DSM 16087 / CCUG 44356 / LMG 19182 / AMMD) (Burkholderia cepacia (strain AMMD)): gatB (Q0BAV5; by sequence model)
- Burkholderia ambifaria (strain MC40-6): gatB (B1YPV7; by sequence model)
- Burkholderia cenocepacia (strain ATCC BAA-245 / DSM 16553 / LMG 16656 / NCTC 13227 / J2315 / CF5610) (Burkholderia cepacia (strain J2315)): gatB (B4E7X7; by sequence model)
- Burkholderia cenocepacia (strain HI2424): gatB (A0KBH8; by sequence model)
- Burkholderia lata (strain ATCC 17760 / DSM 23089 / LMG 22485 / NCIMB 9086 / R18194 / 383): gatB (Q39BW4; by sequence model)
- Burkholderia mallei (strain ATCC 23344): gatB (Q62MR3; by sequence model)
- Burkholderia mallei (strain NCTC 10229): gatB (A2S8J0; by sequence model)
- Burkholderia mallei (strain NCTC 10247): gatB (A3MNR7; by sequence model)
- Burkholderia mallei (strain SAVP1): gatB (A1V775; by sequence model)
- Burkholderia multivorans (strain ATCC 17616 / 249): gatB (A9AC50; by sequence model)
- Burkholderia orbicola (strain AU 1054): gatB (Q1BSL3; by sequence model)
- Burkholderia orbicola (strain MC0-3): gatB (B1K0H6; by sequence model)
- Burkholderia pseudomallei (strain 1106a): gatB (A3NQ46; by sequence model)
- Burkholderia pseudomallei (strain 1710b): gatB (Q3JXC0; by sequence model)
- Burkholderia pseudomallei (strain 668): gatB (A3N4F5; by sequence model)
- Burkholderia pseudomallei (strain K96243): gatB (Q63YJ8; by sequence model)
- Burkholderia thailandensis (strain ATCC 700388 / DSM 13276 / CCUG 48851 / CIP 106301 / E264): gatB (Q2T292; by sequence model)
- Burkholderia vietnamiensis (strain G4 / LMG 22486) (Burkholderia cepacia (strain R1808)): gatB (A4JIS9; by sequence model)
- Caldanaerobacter subterraneus subsp. tengcongensis (strain DSM 15242 / JCM 11007 / NBRC 100824 / MB4) (Thermoanaerobacter tengcongensis): gatB (Q8RC39; by sequence model)
- Caldicellulosiruptor bescii (strain ATCC BAA-1888 / DSM 6725 / KCTC 15123 / Z-1320) (Anaerocellum thermophilum): gatB (B9MQ85; by sequence model)
- Caldicellulosiruptor saccharolyticus (strain ATCC 43494 / DSM 8903 / Tp8T 6331): gatB (A4XHY9; by sequence model)
- Caldivirga maquilingensis (strain ATCC 700844 / DSM 13496 / JCM 10307 / IC-167): gatE (A8M9G2; by sequence model)
- Campylobacter curvus (strain 525.92): gatB (A7GYS1; by sequence model)
- Campylobacter fetus subsp. fetus (strain 82-40): gatB (A0RP16; by sequence model)
- Campylobacter hominis (strain ATCC BAA-381 / DSM 21671 / CCUG 45161 / LMG 19568 / NCTC 13146 / CH001A): gatB (A7I1W4; by sequence model)
- Campylobacter jejuni (strain RM1221): gatB (Q5HTR7; by sequence model)
- Campylobacter jejuni subsp. doylei (strain ATCC BAA-1458 / RM4099 / 269.97): gatB (A7H2I0; by sequence model)
- Campylobacter jejuni subsp. jejuni serotype O:2 (strain ATCC 700819 / NCTC 11168): gatB (Q9PN98; by sequence model)
- Campylobacter jejuni subsp. jejuni serotype O:23/36 (strain 81-176): gatB (A1W0I1; by sequence model)
- Campylobacter jejuni subsp. jejuni serotype O:6 (strain 81116 / NCTC 11828): gatB (A8FMQ3; by sequence model)
- Candida albicans (strain SC5314 / ATCC MYA-2876) (Yeast): PET112 (Q5A9Z1; by sequence model)
- Candida albicans (strain WO-1) (Yeast): PET112 (C4YE90; by sequence model)
- Candida dubliniensis (strain CD36 / ATCC MYA-646 / CBS 7987 / NCPF 3949 / NRRL Y-17841) (Yeast): PET112 (B9W7X4; by sequence model)
- Candida glabrata (strain ATCC 2001 / BCRC 20586 / JCM 3761 / NBRC 0622 / NRRL Y-65 / CBS 138) (Yeast) (Nakaseomyces glabratus): PET112 (Q6FXR9; by sequence model)
- Candida tropicalis (strain ATCC MYA-3404 / T1) (Yeast): PET112 (C5MFG4; by sequence model)
- Carboxydothermus hydrogenoformans (strain ATCC BAA-161 / DSM 6008 / Z-2901): gatB (Q3AD35; by sequence model)
- Caulobacter vibrioides (strain ATCC 19089 / CIP 103742 / CB 15) (Caulobacter crescentus): gatB (Q9A5L1; by sequence model)
- Cellvibrio japonicus (strain Ueda107) (Pseudomonas fluorescens subsp. cellulosa): gatB (B3PC09; by sequence model)
- Cereibacter sphaeroides (strain ATCC 17023 / DSM 158 / JCM 6121 / CCUG 31486 / LMG 2827 / NBRC 12203 / NCIMB 8253 / ATH 2.4.1.) (Rhodobacter sphaeroides): gatB (Q3J4Z8; by sequence model)
- Cereibacter sphaeroides (strain ATCC 17025 / ATH 2.4.3) (Rhodobacter sphaeroides): gatB (A4WX55; by sequence model)
- Cereibacter sphaeroides (strain ATCC 17029 / ATH 2.4.9) (Rhodobacter sphaeroides): gatB (A3PHJ3; by sequence model)
- Cereibacter sphaeroides (strain KD131 / KCTC 12085) (Rhodobacter sphaeroides): gatB (B9KMT6; by sequence model)
- Chelativorans sp. (strain BNC1): gatB (Q11HL0; by sequence model)
- Chlamydia abortus (strain DSM 27085 / S26/3) (Chlamydophila abortus): gatB (Q5L6I8; by sequence model)
- Chlamydia caviae (strain ATCC VR-813 / DSM 19441 / 03DC25 / GPIC) (Chlamydophila caviae): gatB (Q823W6; by sequence model)
- Chlamydia felis (strain Fe/C-56) (Chlamydophila felis): gatB (Q253Q2; by sequence model)
- Chlamydia muridarum (strain MoPn / Nigg): gatB (Q9PL36; by sequence model)
- Chlamydia pneumoniae (Chlamydophila pneumoniae): gatB (Q9Z9G6; by sequence model)
- Chlamydia trachomatis serovar A (strain ATCC VR-571B / DSM 19440 / HAR-13): gatB (Q3KN18; by sequence model)
- Chlamydia trachomatis serovar D (strain ATCC VR-885 / DSM 19411 / UW-3/Cx): gatB (O84007; by sequence model)
- Chlamydia trachomatis serovar L2 (strain ATCC VR-902B / DSM 19102 / 434/Bu): gatB (B0B9B1; by sequence model)
- Chlamydia trachomatis serovar L2b (strain UCH-1/proctitis): gatB (B0BAZ0; by sequence model)
- Chlorobaculum parvum (strain DSM 263 / NCIMB 8327) (Chlorobium vibrioforme subsp. thiosulfatophilum): gatB (B3QRD6; by sequence model)
- Chlorobaculum tepidum (strain ATCC 49652 / DSM 12025 / NBRC 103806 / TLS) (Chlorobium tepidum): gatB (Q8KAE8; by sequence model)
- Chlorobium chlorochromatii (strain CaD3): gatB (Q3APF2; by sequence model)
- Chlorobium limicola (strain DSM 245 / NBRC 103803 / 6330): gatB (B3EHE8; by sequence model)
- Chlorobium luteolum (strain DSM 273 / BCRC 81028 / 2530) (Pelodictyon luteolum): gatB (Q3B6H8; by sequence model)
- Chlorobium phaeobacteroides (strain BS1): gatB (B3EP77; by sequence model)
- Chlorobium phaeobacteroides (strain DSM 266 / SMG 266 / 2430): gatB (A1BJ58; by sequence model)
- Chloroherpeton thalassium (strain ATCC 35110 / GB-78): gatB (B3QTR8; by sequence model)
- Chromobacterium violaceum (strain ATCC 12472 / DSM 30191 / JCM 1249 / CCUG 213 / NBRC 12614 / NCIMB 9131 / NCTC 9757 / MK): gatB (Q7NPY8; by sequence model)
- Citrifermentans bemidjiense (strain ATCC BAA-1014 / DSM 16622 / JCM 12645 / Bem) (Geobacter bemidjiensis): gatB (B5ED20; by sequence model)
- Clavibacter michiganensis subsp. michiganensis (strain NCPPB 382): gatB (A5CQV0; by sequence model)
- Clavibacter sepedonicus (Clavibacter michiganensis subsp. sepedonicus): gatB (B0RGB2; by sequence model)
- Clavispora lusitaniae (strain ATCC 42720) (Yeast) (Candida lusitaniae): PET112 (C4Y459; by sequence model)
- Clostridium acetobutylicum (strain ATCC 824 / DSM 792 / JCM 1419 / IAM 19013 / LMG 5710 / NBRC 13948 / NRRL B-527 / VKM B-1787 / 2291 / W): gatB2 (Q97EX9; by sequence model); gatB1 (Q97FQ8; by sequence model)
- Clostridium beijerinckii (strain ATCC 51743 / NCIMB 8052) (Clostridium acetobutylicum): gatB (A6LVB6; by sequence model)
- Clostridium botulinum (strain 657 / Type Ba4): gatB (C3KU96; by sequence model)
- Clostridium botulinum (strain ATCC 19397 / Type A): gatB (A7FYL2; by sequence model)
- Clostridium botulinum (strain Alaska E43 / Type E3): gatB (B2UZ27; by sequence model)
- Clostridium botulinum (strain Eklund 17B / Type B): gatB (B2TJ00; by sequence model)
- Clostridium botulinum (strain Hall / ATCC 3502 / NCTC 13319 / Type A): gatB (A5I6Z2; by sequence model)
- Clostridium botulinum (strain Kyoto / Type A2): gatB (C1FLD8; by sequence model)
- Clostridium botulinum (strain Langeland / NCTC 10281 / Type F): gatB (A7GIK1; by sequence model)
- Clostridium botulinum (strain Loch Maree / Type A3): gatB (B1L1G8; by sequence model)
- Clostridium botulinum (strain Okra / Type B1): gatB (B1INF6; by sequence model)
- Clostridium kluyveri (strain ATCC 8527 / DSM 555 / NBRC 12016 / NCIMB 10680 / K1): gatB (A5N2W5; by sequence model)
- Clostridium kluyveri (strain NBRC 12016): gatB (B9DWL7; by sequence model)
- Clostridium novyi (strain NT): gatB (A0Q2P9; by sequence model)
- Clostridium tetani (strain Massachusetts / E88): gatB (Q891I2; by sequence model)
- Coprothermobacter proteolyticus (strain ATCC 35245 / DSM 5265 / OCM 4 / BT): gatB (B5Y6U9; by sequence model)
- Corynebacterium diphtheriae (strain ATCC 700971 / NCTC 13129 / Biotype gravis): gatB (P61342; by sequence model)
- Corynebacterium efficiens (strain DSM 44549 / YS-314 / AJ 12310 / JCM 11189 / NBRC 100395): gatB (Q8FPY5; by sequence model)
- Corynebacterium glutamicum (strain ATCC 13032 / DSM 20300 / JCM 1318 / BCRC 11384 / CCUG 27702 / LMG 3730 / NBRC 12168 / NCIMB 10025 / NRRL B-2784 / 534): gatB (Q8NR05; by sequence model)
- Corynebacterium glutamicum (strain R): gatB (A4QDM0; by sequence model)
- Corynebacterium jeikeium (strain K411): gatB (Q4JUN0; by sequence model)
- Coxiella burnetii (strain CbuG_Q212) (Coxiella burnetii (strain Q212)): gatB (B6IZ24; by sequence model)
- Coxiella burnetii (strain CbuK_Q154) (Coxiella burnetii (strain Q154)): gatB (B6J4H6; by sequence model)
- Coxiella burnetii (strain Dugway 5J108-111): gatB (A9KBI1; by sequence model)
- Coxiella burnetii (strain RSA 331 / Henzerling II): gatB (A9N8Z5; by sequence model)
- Coxiella burnetii (strain RSA 493 / Nine Mile phase I): gatB (Q83BM8; by sequence model)
- Crocosphaera subtropica (strain ATCC 51142 / BH68) (Cyanothece sp. (strain ATCC 51142)): gatB (B1WYK7; by sequence model)
- Cryptococcus deneoformans (strain JEC21 / ATCC MYA-565) (Cryptococcus neoformans var. neoformans serotype D): CNG00570 (Q5KEG8; by sequence model)
- Culex quinquefasciatus (Southern house mosquito) (Culex pungens): CPIJ001717 (B0W3H3; by sequence model)
- Cupriavidus metallidurans (strain ATCC 43123 / DSM 2839 / NBRC 102507 / CH34) (Ralstonia metallidurans): gatB (Q1LSE4; by sequence model)
- Cupriavidus necator (strain ATCC 17699 / DSM 428 / KCTC 22496 / NCIMB 10442 / H16 / Stanier 337) (Ralstonia eutropha): gatB (Q0KFG1; by sequence model)
- Cupriavidus pinatubonensis (strain JMP 134 / LMG 1197) (Cupriavidus necator (strain JMP 134)): gatB (Q477I0; by sequence model)
- Cupriavidus taiwanensis (strain DSM 17343 / BCRC 17206 / CCUG 44338 / CIP 107171 / LMG 19424 / R1) (Ralstonia taiwanensis (strain LMG 19424)): gatB (B2AG22; by sequence model)
- Cutibacterium acnes (strain DSM 16379 / KPA171202) (Propionibacterium acnes): gatB (Q6A8P4; by sequence model)
- Danio rerio (Zebrafish) (Brachydanio rerio): gatb (Q7T010; by sequence model)
- Debaryomyces hansenii (strain ATCC 36239 / CBS 767 / BCRC 21394 / JCM 1990 / NBRC 0083 / IGC 2968) (Yeast) (Torulaspora hansenii): PET112 (Q6BT30; by sequence model)
- Dechloromonas aromatica (strain RCB): gatB (Q47JV2; by sequence model)
- Dehalococcoides mccartyi (strain ATCC BAA-2266 / KCTC 15142 / 195) (Dehalococcoides ethenogenes (strain 195)): gatB (Q3Z6A1; by sequence model)
- Dehalococcoides mccartyi (strain CBDB1): gatB (Q3ZW41; by sequence model)
- Deinococcus deserti (strain DSM 17065 / CIP 109153 / LMG 22923 / VCD115): gatB (C1CZY8; by sequence model)
- Desulfatibacillum aliphaticivorans: gatB (B8FJV3; by sequence model)
- Desulfotalea psychrophila (strain LSv54 / DSM 12343): gatB (Q6AQD0; by sequence model)
- Desulfovibrio desulfuricans (strain ATCC 27774 / DSM 6949 / MB): gatB (B8J0A8; by sequence model)
- Desulfurococcus amylolyticus (strain DSM 18924 / JCM 16383 / VKM B-2413 / 1221n) (Desulfurococcus kamchatkensis): gatE (B8D4W5; by sequence model)
- Dichelobacter nodosus (strain VCS1703A): gatB (A5EW27; by sequence model)
- Dictyostelium discoideum (Social amoeba): DDB_G0268776 (Q55ER8; by sequence model)
- Dinoroseobacter shibae (strain DSM 16493 / NCIMB 14021 / DFL 12): gatB (A8LI95; by sequence model)
- Drosophila melanogaster (Fruit fly): GatB (Q9VCD0; by sequence model)
- Ectopseudomonas mendocina (strain ymp) (Pseudomonas mendocina): gatB (A4XQK5; by sequence model)
- Ehrlichia canis (strain Jake): gatB (Q3YSJ0; by sequence model)
- Ehrlichia chaffeensis (strain ATCC CRL-10679 / Arkansas): gatB (Q2GG24; by sequence model)
- Ehrlichia ruminantium (strain Gardel): gatB (Q5FHD2; by sequence model)
- Ehrlichia ruminantium (strain Welgevonden): gatB (Q5HBP2; by sequence model)
- Ehrlichia sennetsu (strain ATCC VR-367 / Miyayama) (Neorickettsia sennetsu): gatB (Q2GEW1; by sequence model)
- Elusimicrobium minutum (strain Pei191): gatB (B2KE80; by sequence model)
- Endomicrobium trichonymphae: gatB (B1GZD2; by sequence model)
- Enterococcus faecalis (strain ATCC 700802 / V583): gatB (Q837V2; by sequence model)
- Eremothecium gossypii (strain ATCC 10895 / CBS 109.51 / FGSC 9923 / NRRL Y-1056) (Yeast) (Ashbya gossypii): PET112 (Q751Q9; by sequence model)
- Erythrobacter litoralis (strain HTCC2594): gatB (Q2ND71; by sequence model)
- Finegoldia magna (strain ATCC 29328 / DSM 20472 / WAL 2508) (Peptostreptococcus magnus): gatB (B0RZW3; by sequence model)
- Francisella tularensis subsp. holarctica (strain FTNF002-00 / FTA): gatB (A7NEM0; by sequence model)
- Francisella tularensis subsp. holarctica (strain LVS): gatB (Q2A1D9; by sequence model)
- Francisella tularensis subsp. holarctica (strain OSU18): gatB (Q0BK41; by sequence model)
- Francisella tularensis subsp. mediasiatica (strain FSC147): gatB (B2SEM7; by sequence model)
- Francisella tularensis subsp. novicida (strain ATCC 15482 / CCUG 33449 / U112): gatB (A0Q8I1; by sequence model)
- Francisella tularensis subsp. tularensis (strain FSC 198): gatB (Q14K48; by sequence model)
- Francisella tularensis subsp. tularensis (strain SCHU S4 / Schu 4): gatB (Q5NIP5; by sequence model)
- Francisella tularensis subsp. tularensis (strain WY96-3418): gatB (A4IVY4; by sequence model)
- Frankia casuarinae (strain DSM 45818 / CECT 9043 / HFP020203 / CcI3): gatB (Q2J6U8; by sequence model)
- Fusarium vanettenii (strain ATCC MYA-4622 / CBS 123669 / FGSC 9596 / NRRL 45880 / 77-13-4) (Fusarium solani subsp. pisi): NECHADRAFT_39102 (C7YPY3; by sequence model)
- Fusobacterium nucleatum subsp. nucleatum (strain ATCC 25586 / DSM 15643 / BCRC 10681 / CIP 101130 / JCM 8532 / KCTC 2640 / LMG 13131 / VPI 4355): gatB (Q8R680; by sequence model)
- Geobacillus kaustophilus (strain HTA426): gatB (Q5L3B2; by sequence model)
- Geobacillus stearothermophilus (Bacillus stearothermophilus): gatB (Q93LE1; by sequence model)
- Geobacillus thermodenitrificans (strain NG80-2): gatB (A4IJZ3; by sequence model)
- Geobacter metallireducens (strain ATCC 53774 / DSM 7210 / GS-15): gatB (Q39ZK2; by sequence model)
- Geobacter sp. (strain M21): gatB (C6E6Z3; by sequence model)
- Geobacter sulfurreducens (strain ATCC 51573 / DSM 12127 / PCA): gatB (P61343; by sequence model)
- Geotalea daltonii (strain DSM 22248 / JCM 15807 / FRC-32) (Geobacter daltonii): gatB (B9LZ19; by sequence model)
- Geotalea uraniireducens (strain Rf4) (Geobacter uraniireducens): gatB (A5G9J8; by sequence model)
- Gillisella ampelina (strain ATCC BAA-846 / DSM 112012 / S4) (Agrobacterium vitis): gatB (B9JVJ7; by sequence model)
- Gloeobacter violaceus (strain ATCC 29082 / PCC 7421): gatB (Q7NI42; by sequence model)
- Gloeothece citriformis (strain PCC 7424) (Cyanothece sp. (strain PCC 7424)): gatB (B7KGN0; by sequence model)
- Gluconobacter oxydans (strain 621H) (Gluconobacter suboxydans): gatB (Q5FND4; by sequence model)
- Granulibacter bethesdensis (strain ATCC BAA-1260 / CGDNIH1): gatB (Q0BTK1; by sequence model)
- Hahella chejuensis (strain KCTC 2396): gatB (Q2SBG4; by sequence model)
- Halalkalibacterium halodurans (strain ATCC BAA-125 / DSM 18197 / FERM 7344 / JCM 9153 / C-125) (Bacillus halodurans): gatB (Q9Z9X0; by sequence model)
- Haloarcula marismortui (strain ATCC 43049 / DSM 3752 / JCM 8966 / VKM B-1809) (Halobacterium marismortui): gatB (Q5V1P6; by sequence model); gatE (Q5V5U5; by sequence model)
- Halobacterium salinarum (strain ATCC 29341 / DSM 671 / R1): gatE (B0R5F0; by sequence model); gatD (B0R6H4; by sequence model)
- Halobacterium salinarum (strain ATCC 700922 / JCM 11081 / NRC-1) (Halobacterium halobium): gatD (Q9HP20; by sequence model); gatE (Q9HQ32; by sequence model); gatB (Q9HS93; by sequence model)
- Haloquadratum walsbyi (strain DSM 16790 / HBSQ001): gatD (Q18GL3; by sequence model); gatB (Q18KP9; by sequence model)
- Halorhodospira halophila (strain DSM 244 / SL1) (Ectothiorhodospira halophila (strain DSM 244 / SL1)): gatB (A1WVR6; by sequence model)
- Helicobacter hepaticus (strain ATCC 51449 / 3B1): gatB (Q7VI13; by sequence model)
- Helicobacter pylori (strain ATCC 700392 / 26695) (Campylobacter pylori): gatB (O25372; by sequence model)
- Helicobacter pylori (strain HPAG1): gatB (Q1CTL2; by sequence model)
- Helicobacter pylori (strain J99 / ATCC 700824) (Campylobacter pylori J99): gatB (Q9ZLH6; by sequence model)
- Herminiimonas arsenicoxydans: gatB (A4G1L3; by sequence model)
- Herpetosiphon aurantiacus (strain ATCC 23779 / DSM 785 / 114-95): gatB (A9B5C4; by sequence model)
- Hydrogenovibrio crunogenus (strain DSM 25203 / XCL-2) (Thiomicrospira crunogena): gatB (Q31F54; by sequence model)
- Jannaschia sp. (strain CCS1): gatB (Q28R79; by sequence model)
- Janthinobacterium sp. (strain Marseille) (Minibacterium massiliensis): gatB (A6SUD6; by sequence model)
- Kineococcus radiotolerans (strain ATCC BAA-149 / DSM 14245 / SRS30216): gatB (A6W7L8; by sequence model)
- Kluyveromyces lactis (strain ATCC 8585 / CBS 2359 / DSM 70799 / NBRC 1267 / NRRL Y-1140 / WM37) (Yeast) (Candida sphaerica): PET112 (Q6CMF5; by sequence model)
- Komagataella phaffii (strain GS115 / ATCC 20864) (Yeast) (Pichia pastoris): PET112 (C4R8P2; by sequence model)
- Laccaria bicolor (strain S238N-H82 / ATCC MYA-4686) (Bicoloured deceiver) (Laccaria laccata var. bicolor): LACBIDRAFT_231681 (B0CXE1; by sequence model)
- Lachancea thermotolerans (strain ATCC 56472 / CBS 6340 / NRRL Y-8284) (Yeast) (Kluyveromyces thermotolerans): PET112 (C5DE55; by sequence model)
- Lachnoclostridium phytofermentans (strain ATCC 700394 / DSM 18823 / ISDg) (Clostridium phytofermentans): gatB (A9KJ27; by sequence model)
- Lachnospira eligens (strain ATCC 27750 / DSM 3376 / VPI C15-48 / C15-B4) (Eubacterium eligens): gatB (C4Z3J5; by sequence model)
- Lacticaseibacillus casei (strain BL23) (Lactobacillus casei): gatB (B3WD58; by sequence model)
- Lacticaseibacillus paracasei (strain ATCC 334 / BCRC 17002 / CCUG 31169 / CIP 107868 / KCTC 3260 / NRRL B-441) (Lactobacillus paracasei): gatB (Q03AB9; by sequence model)
- Lactiplantibacillus plantarum (strain ATCC BAA-793 / NCIMB 8826 / WCFS1) (Lactobacillus plantarum): gatB (Q88XP6; by sequence model)
- Lactobacillus acidophilus (strain ATCC 700396 / NCK56 / N2 / NCFM): gatB (Q5FLL0; by sequence model)
- Lactobacillus delbrueckii subsp. bulgaricus (strain ATCC 11842 / DSM 20081 / BCRC 10696 / JCM 1002 / NBRC 13953 / NCIMB 11778 / NCTC 12712 / WDCM 00102 / Lb 14): gatB (Q1GBF3; by sequence model)
- Lactobacillus delbrueckii subsp. bulgaricus (strain ATCC BAA-365 / Lb-18): gatB (Q04BV6; by sequence model)
- Lactobacillus gasseri (strain ATCC 33323 / DSM 20243 / BCRC 14619 / CIP 102991 / JCM 1131 / KCTC 3163 / NCIMB 11718 / NCTC 13722 / AM63): gatB (Q041K6; by sequence model)
- Lactobacillus helveticus (strain DPC 4571): gatB (A8YTZ7; by sequence model)
- Lactobacillus johnsonii (strain CNCM I-12250 / La1 / NCC 533): gatB (P61344; by sequence model)
- Lactococcus lactis subsp. cremoris (strain MG1363): gatB (A2RHP6; by sequence model)
- Lactococcus lactis subsp. cremoris (strain SK11): gatB (Q032T2; by sequence model)
- Lactococcus lactis subsp. lactis (strain IL1403) (Streptococcus lactis): gatB (Q9CJ41; by sequence model)
- Laribacter hongkongensis (strain HLHK9): gatB (C1D5M8; by sequence model)
- Latilactobacillus sakei subsp. sakei (strain 23K) (Lactobacillus sakei subsp. sakei): gatB (Q38VD0; by sequence model)
- Lawsonia intracellularis (strain PHE/MN1-00): gatB (Q1MPL6; by sequence model)
- Legionella pneumophila (strain Corby): gatB (A5ICP3; by sequence model)
- Legionella pneumophila (strain Lens): gatB (Q5WVV9; by sequence model)
- Legionella pneumophila (strain Paris): gatB (Q5X4H4; by sequence model)
- Legionella pneumophila subsp. pneumophila (strain Philadelphia 1 / ATCC 33152 / DSM 7513): gatB (Q5ZUQ6; by sequence model)
- Leifsonia xyli subsp. xyli (strain CTCB07): gatB (Q6AEE9; by sequence model)
- Leptospira biflexa serovar Patoc (strain Patoc 1 / ATCC 23582 / Paris): gatB (B0SNZ7; by sequence model)
- Leptospira biflexa serovar Patoc (strain Patoc 1 / Ames): gatB (B0SFE8; by sequence model)
- Leptospira borgpetersenii serovar Hardjo-bovis (strain JB197): gatB (Q04PH9; by sequence model)
- Leptospira borgpetersenii serovar Hardjo-bovis (strain L550): gatB (Q055U6; by sequence model)
- Leptospira interrogans serogroup Icterohaemorrhagiae serovar Lai (strain 56601): gatB (Q8F9D9; by sequence model)
- Leptospira interrogans serogroup Icterohaemorrhagiae serovar copenhageni (strain Fiocruz L1-130): gatB (Q72VS5; by sequence model)
- Levilactobacillus brevis (strain ATCC 367 / BCRC 12310 / CIP 105137 / JCM 1170 / LMG 11437 / NCIMB 947 / NCTC 947) (Lactobacillus brevis): gatB (Q03Q17; by sequence model)
- Ligilactobacillus salivarius (strain UCC118) (Lactobacillus salivarius): gatB (Q1WSI0; by sequence model)
- Limosilactobacillus fermentum (strain NBRC 3956 / LMG 18251) (Lactobacillus fermentum): gatB (B2GDS5; by sequence model)
- Limosilactobacillus reuteri (strain DSM 20016) (Lactobacillus reuteri): gatB (A5VLG2; by sequence model)
- Limosilactobacillus reuteri subsp. reuteri (strain JCM 1112) (Lactobacillus reuteri): gatB (B2G8T5; by sequence model)
- Listeria innocua serovar 6a (strain ATCC BAA-680 / CLIP 11262): gatB (Q92AQ4; by sequence model)
- Listeria monocytogenes serotype 4a (strain HCC23): gatB (B8DFG9; by sequence model)
- Listeria monocytogenes serotype 4b (strain CLIP80459): gatB (C1KW53; by sequence model)
- Listeria monocytogenes serotype 4b (strain F2365): gatB (Q71YR4; by sequence model)
- Listeria monocytogenes serovar 1/2a (strain ATCC BAA-679 / EGD-e): gatB (Q8Y6D3; by sequence model)
- Listeria welshimeri serovar 6b (strain ATCC 35897 / DSM 20650 / CCUG 15529 / CIP 8149 / NCTC 11857 / SLCC 5334 / V8): gatB (A0AJK7; by sequence model)
- Lodderomyces elongisporus (strain ATCC 11503 / CBS 2605 / JCM 1781 / NBRC 1676 / NRRL YB-4239) (Yeast) (Saccharomyces elongisporus): PET112 (A5DWJ3; by sequence model)
- Lysinibacillus sphaericus (strain C3-41): gatB (B1HTX0; by sequence model)
- Macrococcoides caseolyticum (strain JCSC5402) (Macrococcus caseolyticus): gatB (B9E825; by sequence model)
- Malacoplasma penetrans (strain HF-2) (Mycoplasma penetrans): gatB (Q8EWJ2; by sequence model)
- Marinobacter nauticus (strain ATCC 700491 / DSM 11845 / VT8) (Marinobacter aquaeolei): gatB (A1U487; by sequence model)
- Marinomonas sp. (strain MWYL1): gatB (A6VWM9; by sequence model)
- Mesoplasma florum (strain ATCC 33453 / NBRC 100688 / NCTC 11704 / L1) (Acholeplasma florum): gatB (Q6F1V4; by sequence model)
- Mesorhizobium japonicum (strain LMG 29417 / CECT 9101 / MAFF 303099) (Mesorhizobium loti (strain MAFF 303099)): gatB (Q98ND3; by sequence model)
- Metallosphaera sedula (strain ATCC 51363 / DSM 5348 / JCM 9185 / NBRC 15509 / TH2): gatD (A4YHH3; by sequence model)
- Methanobrevibacter smithii (strain ATCC 35061 / DSM 861 / OCM 144 / PS): gatD (A5UK11; by sequence model); gatE (A5UK12; by sequence model); gatB (A5UM78; by sequence model)
- Methanocaldococcus jannaschii (strain ATCC 43067 / DSM 2661 / JAL-1 / JCM 10045 / NBRC 100440) (Methanococcus jannaschii): gatB (Q57624; by sequence model); MJ0243 (Q57694); gatE (Q60325; by sequence model); gatD (Q60331; by sequence model)
- Methanococcoides burtonii (strain DSM 6242 / NBRC 107633 / OCM 468 / ACE-M): gatB (Q12VH2; by sequence model); gatD (Q12X65; by sequence model)
- Methanococcus aeolicus (strain ATCC BAA-1280 / DSM 17508 / OCM 812 / Nankai-3): gatB (A6UU57; by sequence model)
- Methanococcus maripaludis (strain C5 / ATCC BAA-1333): gatD (A4FWR5; by sequence model); gatE (A4FWR6; by sequence model); gatB (A4FXX9; by sequence model)
- Methanococcus maripaludis (strain C6 / ATCC BAA-1332): gatD (A9AA46; by sequence model); gatE (A9AA47; by sequence model); gatB (A9AAZ8; by sequence model)
- Methanococcus maripaludis (strain C7 / ATCC BAA-1331): gatB (A6VFN7; by sequence model); gatE (A6VGK4; by sequence model); gatD (A6VGK5; by sequence model)
- Methanococcus maripaludis (strain DSM 14266 / JCM 13030 / NBRC 101832 / S2 / LL): gatB (P61350; by sequence model); gatD (P61400; by sequence model); gatE (Q6LXT2; by sequence model)

Enzyme classification: EC 6.3.5.7, glutaminyl-tRNA synthase (glutamine-hydrolyzing)
Gene Ontology function: GO:0050567 glutaminyl-tRNA synthase (glutamine-hydrolyzing) activity
Cross-references: MetaCyc 6.3.5.7-RXN; KEGG R03905
Comment: Multi-step reaction: RHEA:15889 + RHEA:57908 + RHEA:57912
Rhea entry RHEA:17521. (part 1 of 2)
